Caption: Signaling pathways involved in IL-1β—mediated regulation of atherosclerotic vascular calcification. (A) IL-1β activates JNK pathway by downregulating BMPR2 expression and subsequent BMPR2-dependent inhibition of JNK, which promotes endothelial to mesenchymal transition (EndMT), leading to BMP-9-induced osteogenic differentiation. (B) IL-1β inhibits the mobilization and infiltration of mesodermal progenitor cells (MPCs), which can bi-directionally differentiate into osteoblasts (OBs) or osteoclasts (OCs). While in hypercholesterolemia IL-1β enhances the mobilization and infiltration of Sca-1+/PDGFRα+ cells, which are differentiated from MPCs and the progenitor cells of OBs. PPARγ promotes the differentiation of MPCs into OCs. (C) IL-1β stimulates tissue-nonspecific alkaline phosphatase (TNAP) expression and activity in both vascular smooth muscle cells (VSMCs) and mesenchymal stem cells followed by pyrophosphate (PPi) degradation. PPi is an effective endogenous inhibitor of Ca10(PO4)6(OH), which is a major component of the calcified aorta. This chain of events accelerates atherosclerotic vascular calcification.
Paper: IL-1β in atherosclerotic vascular calcification: From bench to bedside. Jialing Shen, et al. Int J Biol Sci. 2021;17(15):4353-4364. PMC8579452, F2
Pathway figure: IL-1B in atherosclerotic vascular calcification: From bench to bedside
